MNXR175627: peptidyl-glycinamidase

Reaction: glycinamide + Peptides = Prot-Glycinamides + H2O
Not balanced or not checked.
Compounds:
- glycinamide (MNXM18177; chebi:42843), C2H6N2O, charge 0, SMILES NCC(N)=O
- Peptides (MNXM588971; seedM:cpd27839), *, charge 0, SMILES [*]
- Prot-Glycinamides (MNXM732486; seedM:cpd27925), C4H8N3O2*2, charge 1, SMILES [*][NH2+][C@@H]([*])C(=O)NCC(N)=O
- H2O (WATER; mnx:WATER), H2O, charge 0, SMILES [H]O[H]
EC numbers: 3.4.19.2 (peptidyl-glycinamidase)

The same reaction in each source database:
- ModelSEED rxn20514 (peptidyl-glycinamidase; PEPTIDYL-GLYCINAMIDASE-RXN.c; carboxamidopeptidase; carboxyamidase; peptidyl amino acid amide hydrolase; peptidyl carboxy-amidase; peptidyl-aminoacylamidase): H2O + Prot-Glycinamides = 2-aminoacetamide + Peptides
